11 reactions in ModelSEED biochemistry, ordered through shared intermediates.

1. rxn02804 | myristoyl-CoA:acetylCoA C-myristoyltransferase | Acetyl-CoA + Myristoyl-CoA <=> CoA + 3-Oxopalmitoyl-CoA | EC 2.3.1.155, 2.3.1.16; dG'0 7.4 +/- 0.4 kcal/mol (eQuilibrator)
2. rxn03239 | (S)-3-Hydroxyhexadecanoyl-CoA:NAD+ oxidoreductase | NAD + (S)-3-Hydroxyhexadecanoyl-CoA <=> NADH + H+ + 3-Oxopalmitoyl-CoA | EC 1.1.1.211, 1.1.1.35; dG'0 6.4 +/- 0.3 kcal/mol (eQuilibrator)
3. rxn03240 | (S)-3-Hydroxyhexadecanoyl-CoA hydro-lyase | (S)-3-Hydroxyhexadecanoyl-CoA <=> H2O + (2E)-Hexadecenoyl-CoA | EC 4.2.1.17, 4.2.1.74; dG'0 0.6 +/- 0.4 kcal/mol (eQuilibrator)
4. rxn06510 | Lauroyl-CoA:acetyl-CoA C-acyltransferase | Acetyl-CoA + Lauroyl-CoA <=> CoA + 3-Oxotetradecanoyl-CoA | EC 2.3.1.16; dG'0 7.4 +/- 0.4 kcal/mol (eQuilibrator)
5. rxn16868 | RXN-12507.c | NAD + (S)-3-hydroxytetradecanoyl-CoA <=> NADH + H+ + 3-Oxotetradecanoyl-CoA | dG'0 6.4 +/- 0.3 kcal/mol (eQuilibrator)
6. rxn42008 | unnamed reaction | Myristoyl-CoA + ETF-Oxidized <=> (2E)-Tetradecenoyl-CoA + ETF-Reduced | EC 1.3.8.8
7. rxn43212 | trans-tetradec-2-enoyl-CoA hydratase | (S)-3-hydroxytetradecanoyl-CoA <=> H2O + (2E)-Tetradecenoyl-CoA | dG'0 0.6 +/- 0.4 kcal/mol (eQuilibrator)
8. rxn44845 | unnamed reaction | 2 NADPH + 3 H+ + (8E,10E)-dodeca-8,10-dienoate <=> H2O + 2 NADP + (8E,10E)-dodeca-8,10-dienol | dG'0 1.7 +/- 0.6 kcal/mol (eQuilibrator)
9. rxn45216 | unnamed reaction | O2 + 2 H+ + Lauroyl-CoA + 2 FERROCYTOCHROME-B5 <=> 2 H2O + 2 FERRICYTOCHROME-B5 + (9E)-dodecenoyl-CoA
10. rxn41634 | unnamed reaction | O2 + 2 H+ + 2 FERROCYTOCHROME-B5 + (9E)-dodecenoyl-CoA <=> 2 H2O + 2 FERRICYTOCHROME-B5 + (8E,10E)-dodeca-8,10-dienoyl-CoA
11. rxn46915 | unnamed reaction | Palmitoyl-CoA + ETF-Oxidized <=> (2E)-Hexadecenoyl-CoA + ETF-Reduced

Name of this MetaCyc pathway: (8E,10E)-dodeca-8,10-dienol biosynthesis
Classes: Hormone Biosynthesis; Metabolic Clusters